# Deleted entry
EC 3.4.99.42
Class: Hydrolases > Acting on peptide bonds (peptidases) > Endopeptidases of unknown catalytic mechanism (sub-subclass is currently empty)

## Comment
* Deleted entry: leucyllysine endopeptidase

## History
* EC 3.4.99.42 created 1990, deleted 1992
